H4C3 (Homo sapiens): relations recorded in Comparative Toxicogenomics Database
Pathway Commons computed the links between genes from records about chemicals. Many just mean that two genes share a chemical or a treatment in the cited papers.

H4C3 has its expression controlled by IFNA1 [PMID 20370541]; IFNA13 [PMID 20370541]; INS [PMID 28628672].
H4C3 has its state changed by AHCY [PMID 17698632, 18487201]; ALDH1A1 [PMID 17079450, 27793605]; ALDH1A2 [PMID 10862743, 12547725, 16166285, 16368932, 16818722, 16982809 and 4 more]; ALDH1A3 [PMID 16207763, 16836633, 17079450, 17473173, 17526768, 18831967 and 1 more]; AQP7 [PMID 11972053, 32406909]; AQP9 [PMID 11972053, 19341753, 32406909]; AS3MT [PMID 28537708, 32406909]; CES1 [PMID 15657354, 18499340]; CTSL [PMID 23968587, 32406909]; CYP26A1 [PMID 17079450, 18059332]; CYP26B1 [PMID 17079450, 29379198]; DDC [PMID 11445284, 17698632]; FLOT1 [PMID 22669515, 25895662]; FLOT2 [PMID 22669515, 25895662]; GH1 [PMID 17311540, 17324600, 17698632]; GSTO1 [PMID 16930657, 32406909]; HCAR2 [PMID 16386710, 17079450]; HCAR3 [PMID 16386710, 17079450]; HMOX1 [PMID 17079450, 21660147]; IL1B [PMID 15382119]; MTHFR [PMID 7647779, 17698632, 19646848]; OGA; PNP [PMID 12928150, 19248796, 32406909]; PPARG [PMID 17079450]; PTGDS [PMID 16386710, 17079450].
H4C3 has its state changed by PTGS1 [PMID 16386710, 17079450]; RDH10 [PMID 16982809, 17079450]; SDR16C5 [PMID 17079450, 27793605]; SELENBP1 [PMID 15964820, 29255262]; SLC28A1 [PMID 17698632, 19139132]; SLCO1B1 [PMID 16479312, 32406909]; TNF.
H4C3 is affected by (-)-demecolcine [PMID 23649840]; 1-chloro-2,4-dinitrobenzene [PMID 29267982]; 17beta-estradiol [PMID 16489025]; 2,3,7,8-tetrachlorodibenzodioxine [PMID 16489025, 19056653]; 2,3-dimethoxynaphthalene-1,4-dione [PMID 17547211]; 2-methylcholine [PMID 21179406]; 3-isobutyl-1-methyl-7H-xanthine [PMID 28628672]; 5-aza-2'-deoxycytidine [PMID 15657354]; 5-azacytidine [PMID 17698632]; 5-fluorouracil [PMID 16510598, 17039268]; 9-cis-retinoic acid [PMID 15964820]; Arsenic Trioxide [PMID 17547211, 22521957]; Copper [PMID 20971185]; Delta(9)-tetrahydrocannabinol [PMID 15454482, 18454173]; Licochalcone B [PMID 33647349]; Mercury [PMID 17547211]; N(alpha)-methyl-L-tryptophan [PMID 31054353]; N-Nitrosopyrrolidine [PMID 32234424]; N-benzyloxycarbonyl-L-leucyl-L-leucyl-L-leucinal [PMID 15857753]; S-(1,2-dichlorovinyl)-L-cysteine [PMID 35811015]; Salmeterol xinafoate [PMID 15531761]; Vincristine [PMID 23649840]; acetylsalicylic acid [PMID 16893520]; aflatoxin B1 [PMID 20106945, 21632981]; all-trans-retinoic acid [PMID 7501971, 15498508, 16613989, 16845368, 17079450, 17185360 and 7 more].
H4C3 is affected by antimony(0) [PMID 17547211]; arsenite(3-) [PMID 32406909]; atrazine [PMID 22378314, 27614199]; azaspiracid [PMID 28939011]; benzo[a]pyrene [PMID 20106945, 20127859, 21632981, 22316170, 30157460]; benzo[a]pyrene diol epoxide I [PMID 20382639]; benzo[e]pyrene [PMID 30157460]; berberine [PMID 27311644]; bis(2-chloroethyl) sulfide [PMID 25102026]; bisphenol A [PMID 29275510, 31601247]; bisphenol F [PMID 28628672]; budesonide [PMID 18951874]; butyric acid [PMID 15103026]; cadmium dichloride [PMID 26472689]; calcitriol [PMID 21592394]; chlorambucil [PMID 15556009, 16861886]; chloromethylisothiazolinone [PMID 29267982]; chloropicrin [PMID 26352163]; chromium atom [PMID 17547211]; cinnamaldehyde [PMID 29267982]; cisplatin [PMID 21858171, 27392435]; cobalt dichloride [PMID 19320972]; copper(II) sulfate [PMID 19549813, 20599845]; cyclosporin A [PMID 20106945, 21632981, 22147139]; cytarabine [PMID 19194470].
H4C3 is affected by dexamethasone [PMID 12070353, 15382119, 28628672]; dicrotophos [PMID 28302478]; dimethyl sulfoxide [PMID 15964820]; dinophysistoxin 1 [PMID 28939011]; dipotassium bis[mu-tartrato(4-)]diantimonate(2-) trihydrate [PMID 17547211]; disodium selenite [PMID 24383545]; doxorubicin [PMID 29803840]; entinostat [PMID 15059916]; enzyme inhibitor [PMID 23301498]; ethanol [PMID 28986285]; fluticasone [PMID 15531761]; gemcitabine [PMID 17039268]; homocysteine [PMID 17698632]; hydrogen peroxide [PMID 12414654, 18951874]; hydroquinone [PMID 23416264]; indometacin [PMID 28628672]; irinotecan [PMID 18927307]; lipopolysaccharide [PMID 15382119, 35811015]; lucanthone [PMID 21148553]; menadione [PMID 12414654]; methapyrilene [PMID 30157460]; methoxyacetic acid [PMID 15103026, 18199887]; methylarsonous acid [PMID 19732783]; methylmercury chloride [PMID 34089799]; mocetinostat [PMID 19215824].
H4C3 is affected by nickel dichloride [PMID 16522665, 17547211]; okadaic acid [PMID 28939011]; palbociclib [PMID 22869556]; panobinostat [PMID 19215824]; paracetamol [PMID 29067470]; piroxicam [PMID 21858171]; polychlorobiphenyl [PMID 21334430]; potassium dichromate [PMID 17547211]; progesterone [PMID 15857753]; quercetin [PMID 21632981]; quizartinib [PMID 34665271]; ribonucleotide; silicon dioxide [PMID 25895662]; sodium arsenite [PMID 19732783, 20371982, 37682722]; tamibarotene [PMID 15498508]; tert-butyl hydroperoxide [PMID 12414654, 15336504]; testosterone [PMID 21592394]; theophylline [PMID 18951874]; trichostatin A [PMID 12070353, 16009488, 16740727, 17330857, 17698632, 19503093]; troglitazone [PMID 19140230]; urethane [PMID 28818685]; valproic acid [PMID 15103026, 19924110]; versicolorin A [PMID 32106047]; zidovudine [PMID 20370541]; zoledronic acid [PMID 20977926].
H4C3 is in a complex with CCNA1; CSF2; G3BP1; MGMT; PLAUR; PTEN; PTGS2; RARB; RBP1; SLC1A2; TGM2.